Possible Homo sapiens genes, matched automatically to the figure's text: FABP5, FASN, CTNNB1, ALKBH5, IGF2BP2, MTOR, HMGCS1, CYP46A1

Caption: Lipid metabolism changes in NENs. The expression of ACSS2 is up-regulated by HIF-1α under hypoxia, which regulates lipid metabolism through the PI3K/AKT/mTOR pathway to promote the progression of NENs. FASN, a key enzyme in the fatty acid synthesis pathway, is up-regulated in NEN. FABP5 interacts with FASN to regulate the expression of FASN through the ubiquitin-proteasome pathway, promote lipid droplet deposition and activate Wnt/β-catenin signaling pathway to promote the progression of NEN. However, the FASN inhibitor orlistat could reverse this process. ALKBH5, an m6A demethylase, is up-regulated in NENs, which increases the expression of FABP5 in an m6A-IGF2BP2-dependent manner, activates PI3K/Akt/mTOR signaling pathway, and leads to lipid metabolism disorders and promotes the progression of NENs. HIF-1α regulates the overexpression of Cyp46a1 enzyme in NENs to produce 24 S-HC, and activation of the HIF-1α/ 24 S-HC axis induces neovascularization
Paper: Metabolic changes in neuroendocrine neoplasms. Chunhua Hu, et al. Cell Mol Life Sci. 2025 Dec;82(1). PMC12084448, F2
Pathway figure: Lipid metabolism changes in NENs
